Organism: Homo sapiens

Regulation collected from pathway and interaction resources:
- AR (Androgen receptor) regulates transcription of [this gene product] [HTRIdb; PMID 20610535]

Intercellular roles and location: cell surface, cell surface enzyme, intracellular, ligand, plasma membrane transmembrane, transmembrane, transmembrane predicted

Target: MANSC1
Identifier: Q9H8J5
Protein name: MANSC domain-containing protein 1